Type: small molecule
Organism: Homo sapiens

Targets:
[this small molecule] up-regulates the activity of GALR1 by chemical activation. PMID 31160049
[this small molecule] up-regulates the activity of GALR2 by chemical activation. PMID 31160049
[this small molecule] up-regulates the activity of GALR3 by chemical activation. PMID 31160049

Regulator: Galanin
Identifier: CHEBI:80161